Data on one enzyme class from the literature (BRENDA) (part 4 of 9)
Reaction: L-alanine + H2O + NAD+ = pyruvate + NH3 + NADH + H+

Cofactors (continued):
- NADH; further papers [Delforge 1997, Hutter 1999, Sedelnikova 1998, Kim 1998, Feng 2002, Vadas 2002, Galkin 1999, Usha 2002, Chowdhury 1998, Hutter B; Dick T 1989, Siranosian 1993, Berberich 1968, Brunhuber 1994, Bae 2003, Baysal 2002, Scandurra 2006, Ye 2009a, Ye 2009b, Nakane 2010, Pernil 2010, Lu 2013, Al-Onazi 2011, Giffin 2012, Lerchner 2016, BRENDA reference 762684]
- NADH; further papers [He 2018, Hu 2020, Jeong 2019, Van Wieren 2019, da Silva 2017, Aktas 2021]
- NADH (NADPH does not serve as coenzyme); Archaeoglobus fulgidus [Schröder 2004]
- NADH (no activity with NADPH); Vibrio proteolyticus [Kato 2003]
- NADH (specific for); Geobacillus stearothermophilus [Sakamoto 1990]
- NADP+; Mycobacterium tuberculosis [Hutter 1999]
- NADP+ (0.6% of the activity with NAD+); Streptomyces phaeochromogenes [Itoh 1983]
- NADP+ (15% of the activity with NAD+); Kitasatospora aureofaciens [Vancurova 1988]
- NADP+ (7% of the activity with NAD+); Klebsiella aerogenes [Chowdhury 1998]
- NADP+ (8% of the activity with NAD+); Streptomyces clavuligerus [Aharonowitz 1980]
- NADP+ (wild-type enzyme and mutant enzyme R199I acts specifically on NAD+, mutant enzyme I198R is also active with NADP+); Phormidium lapideum [Ashida 2004]
- NADP+ (wild-type enzyme shows high activity with NAD+ and low activity with NADP+. The mutant enzymes D198G, D198A, D198V and D198L show higher efficiency with NADP+ than with NAD+ as coenzyme); Shewanella sp. [Ashida 2004]
- NADPH; Mycobacterium tuberculosis [Hutter 1999]
- NADPH (3.5% of the activity with NADH); Streptomyces phaeochromogenes [Itoh 1983]
- NADPH (aminating activity absolutely specific for); Rhodobacter capsulatus [Caballero 1989]
- NADPH (poor cofactor for wild-type); Bacillus subtilis [Lerchner 2016]
- nicotinamide guanine dinucleotide; Klebsiella aerogenes [Chowdhury 1998]
- nicotinamide guanine dinucleotide (59.9% of the activity with NAD+); Kitasatospora aureofaciens [Vancurova 1989]
- nicotinamide guanine dinucleotide (71% of the activity with NAD+); Streptomyces fradiae [Vancura 1989]

Metals and ions:
- absolute requirement for high ionic strength for optimum activity; Halobacterium salinarum [Kim 1977]
- highest activation by Cl-, much smaller effect occurs in presence of Br-, nitrate, or sulfate; Halobacterium salinarum [Keradjopoulos 1979]
- Ca2+ (activation); Cunninghamella elegans [El-Awamry 1989]
- CdCl2 (stimulates); Halobacterium salinarum [Keradjopoulos 1979]
- Co2+ (activation); Cunninghamella elegans [El-Awamry 1989]
- Cs+ (CsCl, weak stimulation); Halobacterium salinarum [Keradjopoulos 1979]
- Cs+ (reductive amination is activated equally well by K+, Na+ or NH4+ and to a lesser extent with Cs+ or Li+); Halobacterium salinarum [Kim 1977]
- Fe2+ (activation); Cunninghamella elegans [El-Awamry 1989]
- KCl (KCl stimulates); Halobacterium salinarum [Keradjopoulos 1979]
- KCl (reductive amination is activated equally well by K+, Na+ or NH4+ and to a lesser extent with Cs+ or Li+, absolute requirement for K+ in oxidative deamination, completely inactive with Na+ or NH4+); Halobacterium salinarum [Kim 1977]
- KCl (slightly enhances PvRA activity and it moderately promotes ALD activity. In contrast, increasing amounts of KCl gradually inhibits GxRA activity); Aphanothece halophytica [BRENDA reference 762684]
- Li+ (LiCl, weak stimulation); Halobacterium salinarum [Keradjopoulos 1979]
- Li+ (reductive amination is activated equally well by K+, Na+ or NH4+ and to a lesser extent with Cs+ or Li+); Halobacterium salinarum [Kim 1977]
- Mg2+ (activation); Cunninghamella elegans [El-Awamry 1989]
- Mg2+ (results in a slight increase in the enzyme activity at concentrations between 0.1-10 mM, 22% activation at 10 mM); Alkalihalophilus pseudofirmus [He 2018]
- Mn2+ (activation); Cunninghamella elegans [El-Awamry 1989]
- NaCl (NaCl, active only in presence of high concentrations); Halobacterium salinarum [Keradjopoulos 1979]
- NaCl (optimal concentration: 4.0 M); Halobacterium salinarum [Keradjopoulos 1977]
- NaCl (optimal concentration: 4.3 M); Halobacterium salinarum [Keradjopoulos 1977]
- NaCl (reductive amination is activated equally well by K+, Na+ or NH4+ and to a lesser extent with Cs+ or Li+); Halobacterium salinarum [Kim 1977]
- RbCl (stimulates); Halobacterium salinarum [Keradjopoulos 1979]

Activators (+):
- 1,10-phenanthroline (activation); Streptomyces phaeochromogenes [Itoh 1983]
- 2,2'-dipyridyl (activation); Streptomyces phaeochromogenes [Itoh 1983]
- 2-mercaptoethanol (activation); Rhodobacter capsulatus, Streptomyces phaeochromogenes, Phormidium lapideum [Caballero 1989, Itoh 1983, Sawa 1994]
- beta-mercaptoethanol (slight activatory effect); Shewanella sp. [Irwin 2003]
- Cys (activates); Rhodobacter capsulatus [Caballero 1989]
- diethyldithiocarbamate (activation); Streptomyces phaeochromogenes [Itoh 1983]
- dithioerythritol (activates); Rhodobacter capsulatus [Caballero 1989]
- dithiothreitol (activation); Rhodobacter capsulatus, Streptomyces phaeochromogenes [Caballero 1989, Itoh 1983]
- DTT (31% activation at 10 mM); Thielaviopsis paradoxa [Al-Onazi 2011]
- EDTA (activation); Streptomyces phaeochromogenes [Itoh 1983]
- glutathione (16.5% activation at 10 mM); Thielaviopsis paradoxa [Al-Onazi 2011]
- L-Arg (activation); Rhodobacter capsulatus [BRENDA reference 349567]

Inhibitors (-):
- all enzyme reactions are inhibited to varying degrees by their products; Aphanothece halophytica [BRENDA reference 762684]
- development and optimization of compounds that inhibits the enzyme and can act as anti-tuberculosis drug, overview; Mycobacterium tuberculosis [Jeong 2019]
- 1-(isonicotinamido)-N2,N4-bis(benzo[d]thiazol-2-yl)azetidine-2,4-dicarboxamide; Mycobacterium tuberculosis [Jeong 2019]
- 1-(isonicotinamido)-N2,N4-bis(benzo[d]thiazol-2-yl)azetidine-2,4-dicarboxamide (compound shows 100fold reduction in nutrient starved dormant Mycobacterium tuberculosis model and MIC of 11.81 microM in actively replicative Mycobacterium tuberculosis); Mycobacterium tuberculosis [Reshma 2016]
- 1-(isonicotinamido)-N2,N4-bis(phenyl)azetidine-2,4-dicarboxamide (lead compound for inhibitor screening, involved in hydrophobic interactions with residues Pro242, Val241, Ala176, Leu130, Ile267, Ala179, Ile199 and Ile174); Mycobacterium tuberculosis [Reshma 2016]
- 2,4,6-Trinitrobenzenesulfonic acid (inactivation follows pseudo first-order kinetics with a 1:1 stoichiometric ratio between the reagent and the enzyme subunit. Partial protection by each of the substrates, NADH or pyruvate. Complete protection only in presence of the ternary complex enzyme-NADH-pyruvate); Bacillus subtilis [Delforge 1997]
- 2-ethyl-N-phenethyl-5,6,7,8-tetrahydrobenzo[4,5]thieno[2,3-d]pyrimidin-4-amine (the molecule shows activity against nutrient-starved nonreplicating Mycobacterium tuberculosis, resulting in a 2.7 log reduction of bacterial loads at 0.010 mg/ml, and is shown to be more potent than the first-line antitubercular drugs, isoniazid and rifampicin, at the same dose. compound is cytotoxic); Mycobacterium tuberculosis [Jeong 2019]
- 2-oxobutanoate (weak); Streptomyces clavuligerus [Aharonowitz 1980]
- 3-(2-pyridyldithio)propionate (inactivation follows pseudo first-order kinetics with a 1:1 stoichiometric ratio between the reagent and the enzyme subunit. Partial protection by each of the substrates, NADH or pyruvate. Complete protection only in presence of the ternary complex enzyme-NADH-pyruvate); Bacillus subtilis [Delforge 1997]
- 3-Bromopyruvate; Pseudomonas sp. [Bellion 1987]
- 3-hydroxypyruvate (competitive with respect to pyruvate); Streptomyces clavuligerus [Aharonowitz 1980]
- 4-(furan-2-ylmethylene)-1-phenylpyrazolidine-3,5-dione (the compound exhibited potent antitubercular activity against log-phase cultures of Mycobacterium tuberculosis with a MIC of 0.0245 mM, but is found to be less active than the lead compound 1-(4-chlorophenyl)-4-(4-hydroxy-3-methoxy-5-nitrobenzylidene) pyrazolidine-3,5-dione (CD59). The compound is cytotoxic); Mycobacterium tuberculosis [Jeong 2019]
- 5'-(p-(fluorosulfonyl)-benzoyl)adenosine (inactivation follows pseudo-first-order kinetics, complete inactivation of the enzyme can not be obtained even at high reagent concentration); Bacillus subtilis [Delforge 1997]
- 5,5'-dithiobis(2-nitrobenzoate); Pseudomonas sp. [Bellion 1987]
- 5-(4-(benzyloxy)benzylidene)-3-(2,5-dimethylphenyl)-2-iminothiazolidin-4-one (compound shows potency, selectivity, and no cytotoxicity up to 50 microM in a mouse macrophage cell line); Mycobacterium tuberculosis [Saxena 2015]
- 5-(4-(benzyloxy)benzylidene)-3-(2,6-dimethylphenyl)-2-iminothiazolidin-4-one (compound shows potency, selectivity, and no cytotoxicity up to 50 microM in a mouse macrophage cell line); Mycobacterium tuberculosis [Saxena 2015]
- 6-acetyl-2-(4-chlorobenzamido)-4,5,6,7-tetrahydrothieno[2,3-c]pyridine-3-carboxamide (compound shows potency, selectivity, and no cytotoxicity up to 50 microM in a mouse macrophage cell line); Mycobacterium tuberculosis [Saxena 2015]
- AgNO3 (0.1 mM, 57% inhibition); Bacillus subtilis [Yoshida 1965]
- Borate; Anabaena cylindrica [Rowell 1976]
- Ca2+ (80% inhibition at 10 mM, 71% at 1 mM, 21% at 0.1 mM); Alkalihalophilus pseudofirmus [He 2018]
- CaCl2 (1 mM, 15% inhibition); Shewanella sp. [Irwin 2003]
- CaCl2 (10 mM, 22% inhibition); Bacillus subtilis [Yoshida 1965]
- Cd2+; Phormidium lapideum [Sawa 1994]
- Cd2+ (10 mM, 36% inhibition of reductive amination); Halobacterium salinarum [Kim 1977]
- CHCl3 (20%); Thermus caldophilus [Bae 2003]
- Cibacron blue; Bacillus cereus, Phormidium lapideum [Porumb 1987, Sawa 1994]
- Cibacron blue F3GA (0.1 mM, 70% inhibition); Shewanella sp. [Irwin 2003]
- Co2+ (10 mM, 60% inhibition of reductive amination); Halobacterium salinarum [Kim 1977]
- Co2+ (17% inhibition at 10 mM, 23.75% at 20 mM); Thielaviopsis paradoxa [Al-Onazi 2011]
- Co2+ (complete inhibition at 10 mM, 27% at 0.1 mM); Alkalihalophilus pseudofirmus [He 2018]
- CoCl2; Priestia megaterium [Honorat 1990]
- CoCl2 (0.1 mM, 53% inhibition); Bacillus subtilis [Yoshida 1965]
- Cu2+; Lysinibacillus sphaericus, Streptomyces clavuligerus, Streptomyces phaeochromogenes, Phormidium lapideum, Vibrio proteolyticus [Itoh 1983, Sawa 1994, Aharonowitz 1980, Ohashima 1979, Kato 2003]
- Cu2+ (10 mM, 60% inhibition of reductive amination); Halobacterium salinarum [Kim 1977]
- Cu2+ (complete inhibition at 10 mM, 34% at 0.1 mM); Alkalihalophilus pseudofirmus [He 2018]
- CuCl2; Lysinibacillus sphaericus [Ohshima 1990]
- CuCl2 (1 mM, 52% inhibition); Klebsiella aerogenes [Chowdhury 1998]
- CuSO4; Priestia megaterium, Streptomyces fradiae [Honorat 1990, Vancura 1989]
- CuSO4 (10 mM, 36% inhibition); Bacillus subtilis [Yoshida 1965]
- CuSO4 (50.7% inhibition by 1 mM, 96.3% inhibition by 20 mM, EDTA in a 10fold molar excess restores activity almost completely, recombinant enzyme); Mycobacterium tuberculosis [Hutter 1999]
- D-2-aminobutanoate; Halobacterium salinarum [Kim 1977]
- D-Ala; Streptomyces fradiae, Bradyrhizobium japonicum, Bacillus subtilis, Thermus thermophilus, Halobacterium salinarum, Bacillus licheniformis [Vancura 1989, Mueller 1982, Vali 1980, Kim 1977, McCowen 1974]
- D-Ala (aminating reaction, competitive with respect to NADH, noncompetitive with respect to NH4+ and pyruvate); Streptomyces clavuligerus [Aharonowitz 1980]
- D-Cys; Bacillus subtilis, Thermus thermophilus [Vali 1980, Forde 2005]
- DTNB (7% inhibition with 0.01 M and 40% inhibition with 0.1 mM); Shewanella sp. [Irwin 2003]
- DTT (39% inhibition at 10 mM); Alkalihalophilus pseudofirmus [He 2018]
- EDTA; Cunninghamella elegans [El-Awamry 1989]
- EDTA (34% inhibition at 10 mM); Alkalihalophilus pseudofirmus [He 2018]
- F-; Halobacterium salinarum [Keradjopoulos 1979]
- Fe2+; Streptomyces clavuligerus [Aharonowitz 1980]
- Fe2+ (10 mM, 85% inhibition of reductive amination); Halobacterium salinarum [Kim 1977]
- Fe3+ (10 mM, 85% inhibition of reductive amination); Halobacterium salinarum [Kim 1977]
- glycine; Anabaena cylindrica, Bradyrhizobium japonicum [Mueller 1982, Rowell 1976]
- glycine (GxRA activity is inhibited by 60% in presence of 20 mM glycine, but glycine does not inhibit the PvRA activity); Aphanothece halophytica [BRENDA reference 762684]
- glyoxylate (weak); Streptomyces clavuligerus [Aharonowitz 1980]
- GTP (slight); Bacillus thuringiensis [Borris 1969]
- hexane (20%); Thermus caldophilus [Bae 2003]
- Hg2+; Phormidium lapideum, Streptomyces clavuligerus [Sawa 1994, Aharonowitz 1980]
- HgCl2; Lysinibacillus sphaericus, Priestia megaterium, Kitasatospora aureofaciens, Streptomyces fradiae, Pseudomonas sp. [Ohshima 1990, Honorat 1990, Vancurova 1989, Vancura 1989, Bellion 1987, Ohashima 1979]
- HgCl2 (0.003 mM, complete inhibition); Bacillus subtilis [Yoshida 1965]
- HgCl2 (1 mM, 38% inhibition); Klebsiella aerogenes [Chowdhury 1998]
- HgCl2 (1 mM, complete inhibition); Vibrio proteolyticus [Kato 2003]
- Hydroxypyruvate; Pseudomonas sp., Streptomyces clavuligerus [Bellion 1987, Aharonowitz 1980]
- I-; Halobacterium salinarum [Keradjopoulos 1979]
- iodoacetate; Cunninghamella elegans [El-Awamry 1989]
- iodoacetate (23.75% inhibition at 10 mM); Thielaviopsis paradoxa [Al-Onazi 2011]
- KCl (slightly enhances PvRA activity and it moderately promotes ALD activity. In contrast, increasing amounts of KCl gradually inhibits GxRA activity); Aphanothece halophytica [BRENDA reference 762684]
- Ketobutyrate; Archaeoglobus fulgidus [Schröder 2004]
- L-2-aminobutyrate; Archaeoglobus fulgidus [Schröder 2004]
- L-Ala; Streptomyces fradiae, Pseudomonas sp., Phormidium lapideum, Anabaena cylindrica, Bradyrhizobium japonicum, Bacillus licheniformis, Archaeoglobus fulgidus [Vancura 1989, Bellion 1987, Sawa 1994, Mueller 1982, Rowell 1976, McCowen 1974, Brunhuber 1994, Schröder 2004]
- L-Ala (5 mM, 34% inhibition); Rhodobacter capsulatus [Caballero 1989]
- L-Ala (above 15 mM); Rhodobacter capsulatus [BRENDA reference 349567]
- L-Ala (reductive amination of pyruvate); Kitasatospora aureofaciens, Streptomyces clavuligerus [Vancurova 1989, Aharonowitz 1980, Brunhuber 1994]
- L-Ala (substrate inhibition); Rhizobium sp. [Smith 1993]
- L-Ala (uncompetitive inhibition with respect to NADH); Klebsiella aerogenes [Chowdhury 1998]
- L-alanine (the PvRA activity of ApAlaDH is strongly inhibited by 2 mM L-alanine, 68% inhibition. The GxRA activity is completely inhibited in the presence of L-alanine (100% inhibition at 10 and 20 mM L-alanine)); Aphanothece halophytica [BRENDA reference 762684]
- L-Asp; Rhodobacter capsulatus [BRENDA reference 349567]
- L-Cys; Rhodobacter capsulatus, Thermus thermophilus, Anabaena cylindrica [BRENDA reference 349567, Vali 1980, Rowell 1976]
- L-Cys (10 mM, 40% inhibition); Shewanella sp. [Irwin 2003]
- L-Glutamic acid; Rhodobacter capsulatus [BRENDA reference 349567]
- L-Phe (reductive amination of pyruvate, 10 mM, 28% inhibition); Phormidium lapideum [Sawa 1994]
- L-Ser; Streptomyces fradiae, Pseudomonas sp., Anabaena cylindrica, Rhodobacter capsulatus [Vancura 1989, Bellion 1987, Mueller 1982, BRENDA reference 349567, Rowell 1976]
- L-Ser (10 mM, 26% inhibition; inhibition of aminating activity); Rhodobacter capsulatus [Caballero 1989]
- L-Ser (inhibition of aminating activity); Kitasatospora aureofaciens, Bradyrhizobium japonicum, Streptomyces clavuligerus [Vancurova 1989, Mueller 1982, Aharonowitz 1980]
- L-Ser (reductive amination of pyruvate); Phormidium lapideum [Sawa 1994]
- L-Thr; Rhodobacter capsulatus [BRENDA reference 349567]
- L-Thr (inhibition of aminating activity); Bradyrhizobium japonicum [Mueller 1982]
- L-Thr (reductive amination of pyruvate, 10 mM, 37% inhibition); Phormidium lapideum [Sawa 1994]
- L-Trp (reductive amination of pyruvate, 10 mM, 29% inhibition); Phormidium lapideum [Sawa 1994]
- Mercurials; Anabaena cylindrica, Bacillus subtilis, Lysinibacillus sphaericus, Mycobacterium tuberculosis [Brunhuber 1994]
- methyl p-nitrobenzenesulfonate (0.1 mM, complete inhibition); Vibrio proteolyticus [Kato 2003]
- methylglyoxal; Rhizobium sp. [Smith 1993]
- MgCl2; Streptomyces fradiae [Vancura 1989]
- MgCl2 inhibitory at a concentration above 2.13 mM; Geobacillus stearothermophilus [Nakane 2010]
- Mn2+ (10 mM, 60% inhibition of reductive amination); Halobacterium salinarum [Kim 1977]
- Mn2+ (complete inhibition at 10 mM, 25% at 1 mM); Alkalihalophilus pseudofirmus [He 2018]
- MnCl2 (1 mM, 10% inhibition); Shewanella sp. [Irwin 2003]
- MnCl2 (10 mM, 12% inhibition); Bacillus subtilis [Yoshida 1965]
- MnSO4 (10 mM, 50% inhibition); Bacillus subtilis [Yoshida 1965]
- monoiodoacetate; Streptomyces phaeochromogenes [Itoh 1983]
- NaCl (NaCl does not inhibit PvRA activity up to 1 M, but inhibition is observed at 2.5 M. The activities of ALD and GxRA are significantly increased in the presence of NaCl at concentrations of 0.1-0.25 M); Aphanothece halophytica [BRENDA reference 762684]
- NAD+ (0.1 mM, 35% inhibition); Pseudomonas sp. [Bellion 1987]
- NAD+ (product inhibition); Klebsiella aerogenes [Chowdhury 1998]
- NADH; Propionibacterium freudenreichii, Archaeoglobus fulgidus [Crow 1987, Schröder 2004]
- NADH (product inhibition); Lysinibacillus sphaericus, Rhizobium sp. [Ohshima 1990, Smith 1993]
- NADPH (inhibition of reductive amination); Streptomyces clavuligerus [Aharonowitz 1980]
- NH4+; Propionibacterium freudenreichii, Bacillus licheniformis, Rhizobium sp. [Crow 1987, McCowen 1974, Smith 1993]
- NH4+ (inhibition of aminating activity); Streptomyces clavuligerus [Aharonowitz 1980]
- NH4+ (product inhibition); Lysinibacillus sphaericus [Ohshima 1990]
- Ni2+ (10 mM, 60% inhibition of reductive amination); Halobacterium salinarum [Kim 1977]
- oxaloacetate; Rhodobacter capsulatus [BRENDA reference 349567]
- oxamate; Rhizobium sp. [Smith 1993]
- p-hydroxymercuribenzoate (no effect on aminating activity, inhibition of deaminating activity); Rhodobacter capsulatus [Caballero 1989]
- Pb2+; Lysinibacillus sphaericus, Streptomyces phaeochromogenes, Vibrio proteolyticus [Itoh 1983, Ohashima 1979, Kato 2003]
- Pb2+ (protein OF4Ald completely loses its activity in the presence of 0.1-10 mM Pb2+); Alkalihalophilus pseudofirmus [He 2018]
- PCMB; Lysinibacillus sphaericus, Kitasatospora aureofaciens, Streptomyces fradiae, Bacillus subtilis, Streptomyces phaeochromogenes, Desulfovibrio desulfuricans, Phormidium lapideum, Anabaena cylindrica [Ohshima 1990, Vancurova 1989, Vancura 1989, Itoh 1983, Germano 1968, Sawa 1994, Ohashima 1979, Rowell 1976, Keradjopoulos 1977]
- PCMB (0.1 mM, 97% inhibition); Vibrio proteolyticus [Kato 2003]
- PCMB (0.3 mM, 52% inhibition); Bacillus subtilis [Yoshida 1965]
- PCMB (reversed by L-Cys); Halobacterium salinarum [Keradjopoulos 1977]
- perchlorate; Halobacterium salinarum [Keradjopoulos 1979]
- phosphoenolpyruvate; Rhodobacter capsulatus [BRENDA reference 349567]
- propionate; Rhizobium sp. [Smith 1993]
- pyridoxal 5'-phosphate; Phormidium lapideum [Sawa 1994]
- pyruvate; Archaeoglobus fulgidus [Schröder 2004]
- pyruvate (above 2 mM); Rhodobacter capsulatus [BRENDA reference 349567]
- pyruvate (inhibition at pH 7.5 greater than at pH 9.5; product inhibition); Propionibacterium freudenreichii [Crow 1987]
- pyruvate (product inhibition); Lysinibacillus sphaericus, Rhodobacter capsulatus [Ohshima 1990, Caballero 1989]
- pyruvate (substrate inhibition); Priestia megaterium, Rhizobium sp. [Honorat 1990, Smith 1993]
- pyruvate (the ALD activity of ApAlaDH is strongly inhibited by 2 mM L-alanine, 45% inhibition); Aphanothece halophytica [BRENDA reference 762684]
- Sn2+; Vibrio proteolyticus [Kato 2003]
- SO42-; Vibrio proteolyticus [Kato 2003]
- tert-butyl 3-carbamoyl-2-(4-chlorobenzamido)-4,5-dihydrothieno[2,3-c]pyridine-6(7H)-carboxylate (compound shows potency, selectivity, and no cytotoxicity up to 50 microM in a mouse macrophage cell line); Mycobacterium tuberculosis [Saxena 2015]
- thiocyanate; Halobacterium salinarum [Keradjopoulos 1979]
- Zn2+; Bacillus subtilis, Cunninghamella elegans, Streptomyces clavuligerus, Streptomyces phaeochromogenes, Phormidium lapideum, Anabaena cylindrica, Vibrio proteolyticus [Nitta 1974, El-Awamry 1989, Itoh 1983, Sawa 1994, Aharonowitz 1980, Rowell 1976, Kato 2003]
- Zn2+ (1 mM); Thermus caldophilus [Bae 2003]
- Zn2+ (10 mM, 62% inhibition); Bacillus subtilis [Yoshida 1965]
- Zn2+ (26.5% inhibition by 1 mM ZnCl2, 90.1% inhibition by 20 mM ZnCl2, EDTA in a 10fold molar excess restores activity almost completely, recombinant enzyme); Mycobacterium tuberculosis [Hutter 1999]
- Zn2+ (57% inhibition at 10 mM, 72.75% at 20 mM); Thielaviopsis paradoxa [Al-Onazi 2011]
- Zn2+ (allosteric competitive inhibitor, reversible, inducing conformational change through the intersubunit interaction, positive cooperative binding of the substrate in presence of Zn2+); Bacillus subtilis [Kim 1998]

Enzyme: EC 1.4.1.1: alanine dehydrogenase.

References:
[Crow 1987] Crow, V.L. Properties of alanine dehydrogenase and aspartase from Propionibacterium freudenreichii subsp. shermanii (1987), Appl. Environ. Microbiol., 53, 1885-1892.
[Nitta 1974] Nitta, Y.; Yasuda, Y.; Tochikubo, K.; Hachisuka, Y. L-Amino acid dehydrogenases in Bacillus subtilis spores (1974), J. Bacteriol., 117, 588-592.
[Sakamoto 1990] Sakamoto, Y.; Nagata, S.; Esaki, N.; Tanaka, H.; Soda, K. Gene cloning, purification and characterization of thermostable alanine dehydrogenase of bacillus stearothermophilus (1990), J. Ferment. Bioeng., 69, 154-158.
[Ohshima 1990] Ohshima, T.; Sakane, M.; Yamazaki, T.; Soda, K. Thermostable alanine dehydrogenase from thermophilic Bacillus sphaericus DSM 462. Purification, characterization and kinetic mechanism (1990), Eur. J. Biochem., 191, 715-720.
[Honorat 1990] Honorat, A.; Monot, F.; Ballerini, D. Synthesis of L-alanine and L-valine by enzyme systems from Bacillus megaterium (1990), Enzyme Microb. Technol., 12, 515-520.
[El-Awamry 1989] El-Awamry, Z.A.; El-Rahmany, T.A. Partial purification and properties of Cunninghamella elegans L-alanine dehydrogenase (1989), Zentralbl. Mikrobiol., 144, 231-240.
[Caballero 1989] Caballero, F.J.; Cardenas, J.; Castillo, F. Purification and properties of L-alanine dehydrogenase of the phototrophic bacterium Rhodobacter capsulatus E1F1 (1989), J. Bacteriol., 171, 3205-3210.
[Vancurova 1989] Vancurova, I.; Vancura, A.; Volc, J.; Neuzil, J.; Behal, V. A further characterization of alanine dehydrogenase from Streptomyces aureofaciens (1989), J. Basic Microbiol., 29, 185-189.
[Vancura 1989] Vancura, A.; Vancurova, I.; Volc, J.; Jones, S.K.T.; Flieger, M.; Basarova, G.; Behal, V. Alanine dehydrogenase from Streptomyces fradiae. Purification and properties (1989), Eur. J. Biochem., 179, 221-227.
[Vancurova 1988] Vancurova, I.; Vancura, A.; Volc, J.; Neuzil, J.; Flieger, M.; Basarova, G.; Behal, V. Purification and partial characterization of alanine dehydrogenase from Streptomyces aureofaciens (1988), Arch. Microbiol., 150, 438-440.
[Bellion 1987] Bellion, E.; Tan, F. An NAD+-dependent alanine dehydrogenase from a methylotrophic bacterium (1987), Biochem. J., 244, 565-570.
[Porumb 1987] Porumb, H.; Vancea, D.; Muresan, L.; Presecan, E.; Lascu, I.; Petrescu, I.; Porumb, T.; Pop, R.; Barzu, O. Structural and catalytic properties of L-alanine dehydrogenase from Bacillus cereus (1987), J. Biol. Chem., 262, 4610-4615.
[Yoshida 1965] Yoshida, A.; Freese, E. Enzymic properties of Alanine dehydrogenase of Bacillus subtilis (1965), Biochim. Biophys. Acta, 96, 248-262.
[Itoh 1983] Itoh, N.; Morikawa, R.; Itoh, N.; Morikawa, R. Crystallization and properties of L-alanine dehydrogenase from Streptomyces phaeochromogenes (1983), Agric. Biol. Chem., 47, 2511-2519.
[Germano 1968] Germano, G.J.; Anderson, K.E. Purification and properties of L-alanine dehydrogenase from Desulfovibrio desulfuricans (1968), J. Bacteriol., 96, 55-60.
[Sawa 1994] Sawa, Y.; Tani, M.; Murata, K.; Shibata, H.; Ochiai, H. Purification and characterization of alanine dehydrogenase from a cyanobacterium, Phormidium lapideum (1994), J. Biochem., 116, 995-1000.
[Mueller 1982] Mueller, P.; Werner, D. Alanine dehydrogenase from bacteroids and free living cells of Rhizobium japonicum (1982), Z. Naturforsch. C, 37, 927-936.
[BRENDA reference 349567] BRENDA reference 349567 
[Vali 1980] Vali, Z.; Kilar, F.; Lakatos, S.; Venyaminov, S.A.; Zavodszky, P. L-Alanine dehydrogenase from Thermus thermophilus (1980), Biochim. Biophys. Acta, 615, 34-47.
[Aharonowitz 1980] Aharonowitz, Y.; Friedrich, C.G. Alanine dehydrogenase of the beta-lactam antibiotic producer Streptomyces clavuligerus (1980), Arch. Microbiol., 125, 137-142.
[Keradjopoulos 1979] Keradjopoulos, D.; Holldorf, A.W. Purification and properties of alanine dehydrogenase from Halobacterium salinarium (1979), Biochim. Biophys. Acta, 570, 1-10.
[Ohashima 1979] Ohashima, T.; Soda, K. Purification and properties of alanine dehydrogenase from Bacillus sphaericus (1979), Eur. J. Biochem., 100, 29-39.
[Kim 1977] Kim, E.K.; Fitt, P.S. Partial purification and properties of Halobacterium cutirubrum L-alanine dehydrogenase (1977), Biochem. J., 161, 313-320.
[Rowell 1976] Rowell, P.; Stewart, W.D.P. Alanine dehydrogenase of the N2-fixing blue-green alga, Anbabaena cylindrica (1976), Arch. Microbiol., 107, 115-124.
[McCowen 1974] McCowen, S.M.; Phibbs, P.V. Regulation of alanine dehydrogenase in Bacillus (licheniformis) (1974), J. Bacteriol., 118, 590-597.
[Borris 1969] Borris, D.P.; Aronson, J.N. Relationship of L-alanine and L-glutamate dehydrogenases of Bacillus thuringienses (1969), Biochim. Biophys. Acta, 191, 716-718.
[Keradjopoulos 1977] Keradjopoulos, D.; Holldorf, A.W. Thermophilic character of enzymes from extreme halophilic bacteria (1977), FEMS Microbiol. Lett., 1, 179-182.
[Smith 1993] Smith, M.T.; Emerich, D.W. Alanine dehydrogenase from soybean nodule bacteroids: purification and properties (1993), Arch. Biochem. Biophys., 304, 379-385.
[Delforge 1997] Delforge, D.; Devreese, B.; Dieu, M.; Delaive, E.; Van Beeumen, J.; Remacle, J. Identification of lysine 74 in the pyruvate binding site of alanine dehydrogenase from Bacillus subtilis. Chemical modification with 2,4,6-trinitrobenzenesulfonic acid, n-succinimidyl 3-(2-pyridyldithio)propionate, and 5'-(p-(fluorosulfonyl)benzoyl)adenosine (1997), J. Biol. Chem., 272, 2276-2284.
[Hutter 1999] Hutter, B.; Singh, M. Properties of the 40 kDa antigen of Mycobacterium tuberculosis, a functional L-alanine dehydrogenase (1999), Biochem. J., 343, 669-672.
[Sedelnikova 1998] Sedelnikova, S.; Rice, D.W.; Shibata, H.; Sawa, Y.; Baker, P.J. Crystallization of the alanine dehydrogenase from Phormidium lapideum (1998), Acta Crystallogr. Sect. D, 54, 407-408.
[Kim 1998] Kim, S.J.; Lee, W.Y.; Kim, K.H. Unusual allosteric property of L-alanine dehydrogenase from Bacillus subtilis (1998), J. Biochem. Mol. Biol., 31, 25-30.
[Feng 2002] Feng, Z.; Caceres, N.E.; Sarath, G.; Barletta, R.G. Mycobacterium smegmatis L-Alanine Dehydrogenase (Ald) Is Required for Proficient Utilization of Alanine as a Sole Nitrogen Source and Sustained Anaerobic Growth (2002), J. Bacteriol., 184, 5001-5010.
[Vadas 2002] Vadas, A.J.; Schroder, I.; Monbouquette, H.G. Room-temperature synthesis of L-alanine using the alanine dehydrogenase of the hyperthermophilic archaeon archaeoglobusfulgidus (2002), Biotechnol. Prog., 18, 909-911.
[Galkin 1999] Galkin, A.; Kulakova, L.; Ashida, H.; Sawa, Y.; Esaki, N. Cold-adapted alanine dehydrogenases from two antarctic bacterial strains: gene cloning, protein characterization, and comparison with mesophilic and thermophilic counterparts (1999), Appl. Environ. Microbiol., 65, 4014-4020.
[Usha 2002] Usha, V.; Jayaraman, R.; Toro, J.C.; Hoffner, S.E.; Das, K.S. Glycine and alanine dehydrogenase activities are catalyzed by the same protein in Mycobacterium smegmatis: upregulation of both activities under microaerophilic adaptation (2002), Can. J. Microbiol., 48, 7-13.
[Chowdhury 1998] Chowdhury, E.K.; Saitoh, T.; Nagata, S.; Ashiuchi, M.; Misono, H. Alanine dehydrogenase from Enterobacter aerogenes: purification, characterization, and primary structure (1998), Biosci. Biotechnol. Biochem., 62, 2357-2363.
[Hutter B; Dick T 1989] Hutter B; Dick T Increased alanine dehydrogenase activity during dormancy in Mycobacterium smegmatis (1989), FEMS Microbiol. Lett., 167, 7-11.
[Siranosian 1993] Siranosian, Kathryn Jaacks; Ireton, Keith; Grossman, Alan D. Alanine dehydrogenase (ald) is required for normal sporulation in Bacillus subtilis (1993), J. Bacteriol., 175, 6789-6796.
[Berberich 1968] Berberich, Robert; Kaback, Michael; Freese, Ernst. D-Amino acids as inducers of L-alanine dehydrogenase in Bacillus subtilis (1968), J. Biol. Chem., 243, 1008-1013.
[Brunhuber 1994] Brunhuber, N.M.W.; Blanchard, J.S. The biochemistry and enzymology of amino acid dehydrogenases (1994), Crit. Rev. Biochem. Mol. Biol., 29, 415-467.
[Irwin 2003] Irwin, J.A.; Lynch, S.V.; Coughlan, S.; Baker, P.J.; Gudmundsson, H.M.; Alfredsson, G.A.; Rice, D.W.; Engel, P.C. Alanine dehydrogenase from the psychrophilic bacterium strain PA-43: overexpression, molecular characterization, and sequence analysis (2003), Extremophiles, 7, 135-143.
[Schröder 2004] Schröder, I.; Vadas, A.; Johnson, E.; Lim, S.; Monbouquette, H.G. A novel archaeal alanine dehydrogenase homologous to ornithine cyclodeaminase and mu-crystallin (2004), J. Bacteriol., 186, 7680-7689.
[Bae 2003] Bae, J.D.; Cho, Y.J.; Kim, D.I.; Lee, D.S.; Shin, H.J. Purification and biochemical characterization of recombinant alanine dehydrogenase from Thermus caldophilus GK24 (2003), J. Microbiol. Biotechnol., 13, 628-631.
[Kato 2003] Kato, S.i.; Ohshima, T.; Galkin, A.; Kulakova, L.; Yoshimura, T.; Esaki, N. Purification and characterization of alanine dehydrogenase from a marine bacterium,Vibrio proteolyticus (2003), J. Mol. Catal. B, 23, 373-378.
[Ashida 2004] Ashida, H.; Galkin, A.; Kulakova, L.; Sawa, Y.; Nakajima, N.; Esaki, N. Conversion of cofactor specificities of alanine dehydrogenases by site-directed mutagenesis (2004), J. Mol. Catal. B, 30, 173-176.
[Baysal 2002] Baysal, S.H.; Yasa, I.; Uslan, A.H. Screening and simple purification of alanine dehydrogenase in Bacillus strains (2002), Prep. Biochem. Biotechnol., 32, 277-285.
[Forde 2005] Forde, J.; Oakey, L.; Jennings, L.; Mulcahy, P. Fundamental differences in bioaffinity of amino acid dehydrogenases for N6- and S6-linked immobilized cofactors using kinetic-based enzyme-capture strategies (2005), Anal. Biochem., 338, 102-112.
[Scandurra 2006] Scandurra, G.M.; Ryan, A.A.; Pinto, R.; Britton, W.J.; Triccas, J.A. Contribution of L-alanine dehydrogenase to in vivo persistence and protective efficacy of the BCG vaccine (2006), Microbiol. Immunol., 50, 805-810.
[Ye 2009a] Ye, W.; Huo, G.; Chen, J.; Liu, F.; Yin, J.; Yang, L.; Ma, X. Heterologous expression of the Bacillus subtilis (natto) alanine dehydrogenase in Escherichia coli and Lactococcus lactis (2009), Microbiol. Res., 165, 268-275.
[Ye 2009b] Ye, W.; Huo, G.; Chen, J.; Liu, F.; Yin, J.; Yang, L.; Ma, X. Heterologous expression of the Bacillus subtilis (natto) alanine dehydrogenase in Escherichia coli and Lactococcus lactis (2009), Microbiol. Res., 165, 268-775.
[Nakane 2010] Nakane, K.; Suye, S.; Ueno, T.; Ohno, Y.; Ishikawa, T.; Ogihara, T.; Ogata, N. Coimmobilization of malic enzyme and alanine dehydrogenase on organic-inorganic hybrid gel fibers and the production of L-alanine from malic acid using the fibers with coenzyme regeneration (2010), J. Appl. Polym. Sci., 116, 2901-2905.
[Pernil 2010] Pernil, R.; Herrero, A.; Flores, E. Catabolic function of compartmentalized alanine dehydrogenase in the heterocyst-forming cyanobacterium Anabaena sp. strain PCC 7120 (2010), J. Bacteriol., 192, 5165-5172.
[Lu 2013] Lu, X.; Yi, Q.; Zhang, G.; Zhu, X.; Zhou, H.; Dong, H. Crystallization and preliminary X-ray analysis of an alanine dehydrogenase from Bacillus megaterium WSH-002 (2013), Acta Crystallogr. Sect. F, 69, 934-936.
[Al-Onazi 2011] Al-Onazi, M.; Al-Dahain, S.; El-Ansary, A.; Marraiki, N. Isolation and characterization of Thielaviopsis paradoxa L-alanine dehydrogenase (2011), Asian J. Appl. Sci., 4, 702-711.
[Giffin 2012] Giffin, M.M.; Modesti, L.; Raab, R.W.; Wayne, L.G.; Sohaskey, C.D. ald of Mycobacterium tuberculosis encodes both the alanine dehydrogenase and the putative glycine dehydrogenase (2012), J. Bacteriol., 194, 1045-1054.
[Reshma 2016] Reshma, R.S.; Saxena, S.; Bobesh, K.A.; Jeankumar, V.U.; Gunda, S.; Yogeeswari, P.; Sriram, D. Design and development of new class of Mycobacterium tuberculosis L-alanine dehydrogenase inhibitors (2016), Bioorg. Med. Chem., 24, 4499-4508 .
[Lerchner 2016] Lerchner, A.; Jarasch, A.; Skerra, A. Engineering of alanine dehydrogenase from Bacillus subtilis for novel cofactor specificity (2016), Biotechnol. Appl. Biochem., 63, 616-624 .
[Saxena 2015] Saxena, S.; Samala, G.; Sridevi, J.P.; Devi, P.B.; Yogeeswari, P.; Sriram, D. Design and development of novel Mycobacterium tuberculosis L-alanine dehydrogenase inhibitors (2015), Eur. J. Med. Chem., 92, 401-414 .
[BRENDA reference 762684] BRENDA reference 762684 
[He 2018] He, G.; Xu, S.; Wang, S.; Zhang, Q.; Liu, D.; Chen, Y.; Ju, J.; Zhao, B. A conserved residue of L-alanine dehydrogenase from Bacillus pseudofirmus, Lys-73, participates in the catalytic reaction through hydrogen bonding (2018), Enzyme Microb. Technol., 110, 61-68 .
[Hu 2020] Hu, X.; Bai, Y.; Fan, T.P.; Zheng, X.; Cai, Y. A novel type alanine dehydrogenase from Helicobacter aurati molecular characterization and application (2020), Int. J. Biol. Macromol., 161, 636-642 .
[Jeong 2019] Jeong, J.A.; Oh, J.I. Alanine dehydrogenases in mycobacteria (2019), J. Microbiol., 57, 81-92 .
[Van Wieren 2019] Van Wieren, A.; Cook, R.; Majumdar, S. Characterization of alanine dehydrogenase and its effect on Streptomyces coelicolorA3(2) development in liquid culture (2019), J. Mol. Microbiol. Biotechnol., 29, 57-65 .
[da Silva 2017] da Silva, E.; Gomez-Vallejo, V.; Llop, J.; Lopez-Gallego, F. Structural, kinetic and operational characterization of an immobilized L-aminoacid dehydrogenase (2017), Process Biochem., 57, 80-86 .
[Aktas 2021] Aktas, F. Heterologous expression and partial characterization of a new alanine dehydrogenase from Amycolatopsis sulphurea (2021), Protein J., 40, 342-347 .